IL6 signalling
Organism: Mus musculus
Source: CellChatDB v2

Ligand -> receptor pairs (+ joins subunits):
1. Il6 -> Il6ra+Il6st (secreted signaling; KEGG: mmu04060)
2. Il11 -> Il11ra1+Il6st (secreted signaling; KEGG: mmu04060)
3. Il11 -> Il11ra2+Il6st (secreted signaling; KEGG: mmu04060)
4. Il31 -> Il31ra+Osmr (secreted signaling; KEGG: mmu04060)

Ligand-side genes: Il11 (Interleukin-11); Il31 (Interleukin-31); Il6 (Interleukin-6)
Receptor genes: Il11ra1 (Interleukin-11 receptor subunit alpha-1); Il11ra2 (Interleukin-11 receptor subunit alpha-2); Il31ra (Interleukin-31 receptor subunit alpha); Il6ra (Interleukin-6 receptor subunit alpha); Il6st (Interleukin-6 receptor subunit beta); Osmr (Oncostatin-M-specific receptor subunit beta)